A lipid-related gene of Danio rerio (LIPID MAPS Proteome Database).

Catalytic Activity: 1-phosphatidyl-1D-myo-inositol 4,5- bisphosphate + H(2)O = 1D-myo-inositol 1,4,5-trisphosphate + diacylglycerol.
Similarity: Contains 1 C2 domain.
Similarity: Contains 1 PI-PLC X-box domain.
Similarity: Contains 1 PI-PLC Y-box domain.
Similarity: Contains C2 domain.
Similarity: Contains Cdomain.
Similarity: Contains PI-PLC X-box domain.
Similarity: Contains PI-PLC Y-box domain.
Similarity: Contains Ras-GEF domain.
GO function: calcium ion binding (IEA); guanyl-nucleotide exchange factor activity (IEA); phosphatidylinositol phospholipase C activity (IEA); signal transducer activity (IEA)
GO process: glomerular basement membrane development (IMP); glomerulus development (ISS); lipid catabolic process (IEA); small GTPase mediated signal transduction (IEA)
Domains: 1-phosphatidylinositol 4,5-bisphosphate phosphodiesterase epsilon-1; C2 domain; EF-hand domain pair; PLC-like phosphodiesterase, TIM beta/alpha-barrel domain; Phosphoinositide phospholipase C family; Phospholipase C, phosphatidylinositol-specific , X domain; Phospholipase C, phosphatidylinositol-specific, Y domain; Phospholipase C, phosphoinositol-specific, EF-hand-like; Ras guanine nucleotide exchange factor domain; Ras guanine-nucleotide exchange factors catalytic domain; Ras-association; Ubiquitin-related domain

Name of this entry: plce1, phospholipase C, epsilon 1 (Danio rerio).